One subsystem of iB21_1397, a genome-scale metabolic model of Escherichia coli BL21(DE3): 140 reactions and 77 genes.

1. Ap4A synthetase, EC 2.7.7
   2 ATP + H+ => P1,P4-Bis(5'-adenosyl) tetraphosphate + Diphosphate  (cytosol)
   Genes: lysU
   Rhea 34936, 34935; MetaNetX MNXR95858

2. Ap4A hydrolase, EC 3.6.1.41
   P1,P4-Bis(5'-adenosyl) tetraphosphate + H2O => 2 ADP + 2 H+  (cytosol)
   Genes: apaH
   Rhea 24254, 24253; KEGG R00125; MetaNetX MNXR95856

3. Ap5A hydrolase, EC 3.6.1.61
   P1,P5-Bis(5'-adenosyl) pentaphosphate + H2O => ADP + ATP + 2 H+  (cytosol)
   Genes: apaH
   Rhea 30528, 30530; KEGG R09880; MetaNetX MNXR95859

4. AMP nucleosidase, EC 3.2.2.4
   AMP + H2O => Adenine + Alpha-D-Ribose 5-phosphate  (cytosol)
   Genes: amn
   MetaNetX MNXR95827

5. Adenine deaminase, EC 3.5.4.2
   Adenine + H2O + H+ => Hypoxanthine + Ammonium  (cytosol)
   Genes: ade
   Rhea 23690, 23689; KEGG R01244; MetaNetX MNXR95443

6. Hypoxanthine dehydrogenase, EC 1.17.1.4
   H2O + Hypoxanthine + Nicotinamide adenine dinucleotide => H+ + Nicotinamide adenine dinucleotide - reduced + Xanthine  (cytosol)
   Genes: xdhA and xdhB and xdhC
   Rhea 24671, 24672; KEGG R01768; MetaNetX MNXR100747

7. Xanthine dehydrogenase, EC 1.17.1.4
   H2O + Nicotinamide adenine dinucleotide + Xanthine => H+ + Nicotinamide adenine dinucleotide - reduced + Urate  (cytosol)
   Genes: xdhA and xdhB and xdhC
   Rhea 16669, 16670; KEGG R02103; MetaNetX MNXR105225

8. Xanthine phosphoribosyltransferase, EC 2.4.2.8, 2.4.2.22
   5-Phospho-alpha-D-ribose 1-diphosphate + Xanthine => Diphosphate + Xanthosine 5'-phosphate  (cytosol)
   Genes: gpt
   Rhea 10800, 10803; KEGG R02142; MetaNetX MNXR105243

9. 5'-nucleotidase (XMP), EC 3.1.3.5
   H2O + Xanthosine 5'-phosphate => Phosphate + Xanthosine  (cytosol)
   Genes: surE
   Rhea 28532, 28530; KEGG R02719; MetaNetX MNXR102029

10. Xanthosine hydrolase, EC 3.2.2.1
   H2O + Xanthosine => D-Ribose + Xanthine  (cytosol)
   Genes: rihC
   Rhea 27994, 27995; KEGG R02143; MetaNetX MNXR105245

11. Purine-nucleoside phosphorylase (Xanthosine), EC 2.4.2.1, 2.4.2.-
   Phosphate + Xanthosine <=> Alpha-D-Ribose 1-phosphate + Xanthine  (cytosol)
   Genes: xapA
   Rhea 27639, 27638; KEGG R02297; MetaNetX MNXR103349

12. Purine-nucleoside phosphorylase (Adenosine), EC 2.4.2.1
   Adenosine + Phosphate <=> Adenine + Alpha-D-Ribose 1-phosphate  (cytosol)
   Genes: deoD
   Rhea 27644, 27645; KEGG R01561; MetaNetX MNXR103343

13. Adenine phosphoribosyltransferase, EC 2.4.2.8, 2.4.2.7
   Adenine + 5-Phospho-alpha-D-ribose 1-diphosphate => AMP + Diphosphate  (cytosol)
   Genes: apt
   Rhea 16610, 16612; KEGG R00190; MetaNetX MNXR95482

14. Purine-nucleoside phosphorylase (Deoxyadenosine), EC 2.4.2.1
   Deoxyadenosine + Phosphate <=> 2-Deoxy-D-ribose 1-phosphate + Adenine  (cytosol)
   Genes: deoD
   Rhea 27743, 27742; KEGG R02557; MetaNetX MNXR103344

15. Deoxyuridine phosphorylase, EC 2.4.2.3, 2.4.2.1, 2.4.2.4, 2.4.2.2
   Deoxyuridine + Phosphate <=> 2-Deoxy-D-ribose 1-phosphate + Uracil  (cytosol)
   Genes: deoA or deoD
   Rhea 22825, 22824; KEGG R02484; MetaNetX MNXR97818

16. Purine-nucleoside phosphorylase (Deoxyguanosine), EC 2.4.2.1, 2.4.2.4
   Deoxyguanosine + Phosphate <=> 2-Deoxy-D-ribose 1-phosphate + Guanine  (cytosol)
   Genes: deoD
   Rhea 27741, 27738; KEGG R01969; MetaNetX MNXR103346

17. Purine-nucleoside phosphorylase (Deoxyinosine), EC 2.4.2.1, 2.4.2.4
   Deoxyinosine + Phosphate <=> 2-Deoxy-D-ribose 1-phosphate + Hypoxanthine  (cytosol)
   Genes: deoD
   Rhea 27750, 27751; KEGG R02748; MetaNetX MNXR103348

18. Thymidine phosphorylase, EC 2.4.2.4, 2.4.2.2
   Phosphate + Thymidine <=> 2-Deoxy-D-ribose 1-phosphate + Thymine  (cytosol)
   Genes: deoA
   Rhea 16040, 16038; KEGG R01570; MetaNetX MNXR104887

19. Hypoxanthine phosphoribosyltransferase (Hypoxanthine), EC 2.4.2.8
   Hypoxanthine + 5-Phospho-alpha-D-ribose 1-diphosphate => IMP + Diphosphate  (cytosol)
   Genes: gpt or hpt
   Rhea 17976, 17974; KEGG R01132; MetaNetX MNXR100752

20. 5'-nucleotidase (IMP), EC 3.1.3.5, 3.1.3.99
   H2O + IMP => Inosine + Phosphate  (cytosol)
   Genes: surE
   Rhea 27721, 27718; KEGG R01126; MetaNetX MNXR102030

21. Inosine hydrolase, EC 3.2.2.8, 3.2.2.2, 3.2.2.1
   H2O + Inosine => Hypoxanthine + D-Ribose  (cytosol)
   Genes: rihC
   Rhea 16658, 16657; KEGG R01770; MetaNetX MNXR100844

22. Purine-nucleoside phosphorylase (Inosine), EC 2.4.2.15, 2.4.2.1
   Inosine + Phosphate <=> Hypoxanthine + Alpha-D-Ribose 1-phosphate  (cytosol)
   Genes: deoD
   Rhea 27649, 27647; KEGG R01863; MetaNetX MNXR103347

23. Purine-nucleoside phosphorylase (Guanosine), EC 2.4.2.15, 2.4.2.1
   Guanosine + Phosphate <=> Guanine + Alpha-D-Ribose 1-phosphate  (cytosol)
   Genes: deoD
   Rhea 13236, 13234; KEGG R02147; MetaNetX MNXR103345

24. Guanine deaminase, EC 3.5.4.3
   Guanine + H2O + H+ => Ammonium + Xanthine  (cytosol)
   Genes: guaD
   Rhea 14665, 14667; KEGG R01676; MetaNetX MNXR100464

25. Guanine phosphoribosyltransferase, EC 2.4.2.8, 2.4.2.7, 2.4.2.22
   Guanine + 5-Phospho-alpha-D-ribose 1-diphosphate => GMP + Diphosphate  (cytosol)
   Genes: gpt or hpt
   Rhea 25427, 25426; KEGG R01229; MetaNetX MNXR100409

26. Guanylate kinase (GMP:ATP), EC 2.7.4.8
   ATP + GMP <=> ADP + GDP  (cytosol)
   Genes: gmk
   Rhea 20783, 20782; KEGG R00332; MetaNetX MNXR100144

27. 5'-nucleotidase (GMP), EC 3.1.3.5
   GMP + H2O => Guanosine + Phosphate  (cytosol)
   Genes: surE
   Rhea 27715, 27716; KEGG R01227; MetaNetX MNXR100381

28. Guanosine kinase, EC 2.7.1.73
   ATP + Guanosine => ADP + GMP + H+  (cytosol)
   Genes: gsk
   Rhea 27711, 27710; KEGG R01228; MetaNetX MNXR100432

29. Pyrimidine-nucleoside phosphorylase (uracil), EC 2.4.2.3, 2.4.2.2
   Phosphate + Uridine <=> Alpha-D-Ribose 1-phosphate + Uracil  (cytosol)
   Genes: udp
   Rhea 24391, 24388; KEGG R01876; MetaNetX MNXR103377

30. Dihydrouracil dehydrogenase (NAD), EC 1.3.1.1
   5,6-dihydrouracil + Nicotinamide adenine dinucleotide <=> H+ + Nicotinamide adenine dinucleotide - reduced + Uracil  (cytosol)
   Genes: yeiA and yeiT
   Rhea 20189, 20192; KEGG R00977; MetaNetX MNXR97816

31. Pyrimidine oxygenase
   H+ + Nicotinamide adenine dinucleotide - reduced + O2 + Uracil => Nicotinamide adenine dinucleotide + Ureidoacrylate peracid  (cytosol)
   Genes: rutA and rutF
   MetaNetX MNXR103383

32. Peroxyureidoacrylate hydrolase, EC 3.5.1.110
   H2O + Ureidoacrylate peracid => Carbamate + H+ + Peroxyaminoacrylate  (cytosol)
   Genes: rutB
   Rhea 31592, 31594; KEGG R09947; MetaNetX MNXR105143

33. Carbamate deaminase, EC 4.2.1.104, 3.5.1.110
   Carbamate + 2 H+ => CO2 + Ammonium  (cytosol)
   Genes: none (spontaneous)
   Rhea 15652, 15651; KEGG R07316; MetaNetX MNXR96481

34. Peroxyaminoacrylate reductase
   Nicotinamide adenine dinucleotide - reduced + Peroxyaminoacrylate => 3-Aminoacrylate + H2O + Nicotinamide adenine dinucleotide  (cytosol)
   Genes: rutC
   MetaNetX MNXR103056

35. 3-aminoacrylate hydrolase, EC 3.5.1.-
   3-Aminoacrylate + H2O + H+ => Malonate semialdehyde + Ammonium  (cytosol)
   Genes: rutD
   Rhea 34948, 34947; KEGG R09983; MetaNetX MNXR94854

36. Malonic semialdehyde reductase, EC 1.1.1.298, 1.1.1.-
   H+ + Malonate semialdehyde + Nicotinamide adenine dinucleotide phosphate - reduced => 3-Hydroxypropanoate + Nicotinamide adenine dinucleotide phosphate  (cytosol)
   Genes: rutE or ydfG
   Rhea 26439, 26438; KEGG R09289; MetaNetX MNXR101737

37. Uracil phosphoribosyltransferase, EC 2.4.2.9
   5-Phospho-alpha-D-ribose 1-diphosphate + Uracil => Diphosphate + UMP  (cytosol)
   Genes: upp
   Rhea 13018, 13019; KEGG R00966; MetaNetX MNXR105142

38. 5'-nucleotidase (UMP), EC 3.1.3.5
   H2O + UMP => Phosphate + Uridine  (cytosol)
   Genes: surE or yjjG
   Rhea 29362, 29360; KEGG R00963; MetaNetX MNXR102032

39. Uridine kinase (GTP:Uridine), EC 2.7.1.48
   GTP + Uridine => GDP + H+ + UMP  (cytosol)
   Genes: udk
   Rhea 27650, 27651; KEGG R00968; MetaNetX MNXR105163

40. UMP kinase, EC 2.7.4.4, 2.7.4.22, 2.7.4.14
   ATP + UMP <=> ADP + UDP  (cytosol)
   Genes: cmk or pyrH
   Rhea 24400, 24402; KEGG R00158; MetaNetX MNXR105118

41. Insosine kinase, EC 2.7.1.73
   ATP + Inosine => ADP + H+ + IMP  (cytosol)
   Genes: gsk
   Rhea 21142, 21143; KEGG R01131; MetaNetX MNXR100845

42. ATP amine hydrolysis (spontaneous), EC 3.5.4.17, 3.5.4.18
   ATP + H2O + H+ => ITP + Ammonium  (cytosol)
   Genes: none (spontaneous)
   Rhea 13038, 13040; KEGG R00088; MetaNetX MNXR96130

43. Adentylate kinase (ITP)
   AMP + ITP <=> ADP + IDP  (cytosol)
   Genes: adk
   Rhea 29868, 29870; MetaNetX MNXR95453

44. Nucleoside-triphosphatase (ITP), EC 3.6.1.5
   H2O + ITP => H+ + IDP + Phosphate  (cytosol)
   Genes: rsgA or yjjX
   Rhea 28331, 28332; KEGG R00719; MetaNetX MNXR100892

45. Nucleoside triphosphate pyrophosphorylase (itp), EC 3.6.1.8, 3.6.1.-, 3.6.1.9
   H2O + ITP => H+ + IMP + Diphosphate  (cytosol)
   Genes: rdgB
   Rhea 29399, 29402; KEGG R00720; MetaNetX MNXR102056

46. Guanylate cyclase, EC 4.6.1.2, 4.6.1.1
   GTP => 3',5'-Cyclic GMP + Diphosphate  (cytosol)
   Rhea 13668, 13667; KEGG R00434; MetaNetX MNXR100463

47. 3',5'-cyclic-nucleotide phosphodiesterase, EC 3.1.4.35, 3.1.4.17
   3',5'-Cyclic GMP + H2O => GMP + H+  (cytosol)
   Genes: dos
   Rhea 16957, 16958; KEGG R01234; MetaNetX MNXR100078

48. 2',3'-cyclic-nucleotide phosphodiesterase (UMP) (periplasm), EC 3.1.4.16
   2',3'-Cyclic UMP + H2O => 3 UMP + H+  (periplasm)
   Genes: cpdB
   Rhea 27879, 27881; KEGG R03538; MetaNetX MNXR94723

49. 3'-nucleotidase (UMP) (periplasm), EC 3.1.3.6
   3 UMP + H2O => Phosphate + Uridine  (periplasm)
   Genes: cpdB
   Rhea 27891, 27890; KEGG R01877; MetaNetX MNXR94932

50. 2',3'-cyclic-nucleotide phosphodiesterase (CMP) (periplasm), EC 3.1.4.16
   2',3'-Cyclic CMP + H2O => 3 CMP + H+  (periplasm)
   Genes: cpdB
   Rhea 27882, 27884; KEGG R03929; MetaNetX MNXR94724

51. 3'-nucleotidase (CMP) (periplasm), EC 3.1.3.6
   3 CMP + H2O => Cytidine + Phosphate  (periplasm)
   Genes: cpdB
   Rhea 27895, 27897; KEGG R02370; MetaNetX MNXR94934

52. 2',3'-cyclic-nucleotide phosphodiesterase (AMP) (periplasm), EC 3.1.4.16
   2',3'-Cyclic AMP + H2O => 3 AMP + H+  (periplasm)
   Genes: cpdB
   Rhea 27886, 27887; KEGG R03537; MetaNetX MNXR94722

53. 3'-nucleotidase (AMP) (periplasm), EC 3.1.3.6
   3 AMP + H2O => Adenosine + Phosphate  (periplasm)
   Genes: cpdB
   Rhea 27901, 27899; KEGG R01562; MetaNetX MNXR94935

54. 2',3'-cyclic-nucleotide phosphodiesterase (GMP) (periplasm), EC 3.1.4.16
   2',3'-Cyclic GMP + H2O => Guanosine 3 phosphate + H+  (periplasm)
   Genes: cpdB
   Rhea 27858, 27860; KEGG R05135; MetaNetX MNXR94725

55. 3'-nucleotidase (GMP) (periplasm), EC 3.1.3.6
   Guanosine 3 phosphate + H2O => Guanosine + Phosphate  (periplasm)
   Genes: cpdB
   Rhea 27864, 27865; KEGG R02148; MetaNetX MNXR94936

56. Adenylate kinase, EC 2.7.4.3
   AMP + ATP <=> 2 ADP  (cytosol)
   Genes: adk
   Rhea 12975, 12973; KEGG R00127; MetaNetX MNXR95450

57. Adentylate kinase (GTP), EC 2.7.4.10, 2.7.4.4
   AMP + GTP <=> ADP + GDP  (cytosol)
   Genes: adk
   Rhea 29865, 29863; MetaNetX MNXR95452

58. CMP nucleosidase, EC 3.2.2.10
   CMP + H2O => Cytosine + Alpha-D-Ribose 5-phosphate  (cytosol)
   MetaNetX MNXR96804

59. Cytosine deaminase, EC 3.5.4.1
   Cytosine + H2O + H+ => Ammonium + Uracil  (cytosol)
   Genes: codA
   Rhea 20605, 20606; KEGG R00974; MetaNetX MNXR96927

60. Adenylate cyclase, EC 4.6.1.1
   ATP => CAMP + Diphosphate  (cytosol)
   Genes: cyaA
   Rhea 15389, 15390; KEGG R00089; MetaNetX MNXR95444

61. 3',5'-cyclic-nucleotide phosphodiesterase, EC 3.1.4.53, 3.1.4.17
   CAMP + H2O => AMP + H+  (cytosol)
   Genes: dos
   Rhea 25278, 25280; KEGG R00191; MetaNetX MNXR95886

62. Cytidylate kinase (CMP), EC 2.7.4.25, 2.7.4.14
   ATP + CMP <=> ADP + CDP  (cytosol)
   Genes: cmk
   Rhea 11603, 11601; KEGG R00512; MetaNetX MNXR97047

63. Nucleoside-diphosphate kinase (ATP:CDP), EC 2.7.4.6
   ATP + CDP <=> ADP + CTP  (cytosol)
   Genes: ndk or adk
   Rhea 25240, 25239; KEGG R00570; MetaNetX MNXR101936

64. Nucleoside-triphosphatase (CTP), EC 3.6.1.5, 3.6.1.15
   CTP + H2O => CDP + H+ + Phosphate  (cytosol)
   Genes: rsgA
   Rhea 29389, 29387; KEGG R00569; MetaNetX MNXR102045

65. Ribonucleoside-diphosphate reductase (CDP), EC 1.17.4.1
   CDP + Reduced thioredoxin => DCDP + H2O + Oxidized thioredoxin  (cytosol)
   Genes: ((nrdA and nrdB) and trxA) or ((nrdA and nrdB) and trxC)
   KEGG R02024; MetaNetX MNXR104064

66. Cytidylate kinase (dCMP), EC 2.7.4.13, 2.7.4.14, 2.7.4.25
   ATP + DCMP <=> ADP + DCDP  (cytosol)
   Genes: cmk
   Rhea 25096, 25094; KEGG R01665; MetaNetX MNXR97053

67. Nucleoside-diphosphate kinase (ATP:dCDP), EC 2.7.4.6
   ATP + DCDP <=> ADP + DCTP  (cytosol)
   Genes: adk or ndk
   Rhea 27678, 27681; KEGG R02326; MetaNetX MNXR101939

68. DCTP deaminase, EC 3.5.4.13
   DCTP + H2O + H+ => DUTP + Ammonium  (cytosol)
   Genes: dcd
   Rhea 22683, 22681; KEGG R02325; MetaNetX MNXR97201

69. DUTP diphosphatase, EC 3.6.1.-, 3.6.1.23, 3.6.1.9
   DUTP + H2O => DUMP + H+ + Diphosphate  (cytosol)
   Genes: dut or nudI
   Rhea 10251, 10249; KEGG R02100; MetaNetX MNXR97822

70. 5'-nucleotidase (dUMP), EC 3.1.3.5, 3.1.3.89
   DUMP + H2O => Deoxyuridine + Phosphate  (cytosol)
   Genes: yfbR or surE or yjjG
   Rhea 29358, 29355; KEGG R02102; MetaNetX MNXR102028

71. Deoxyuridine kinase (ATP:Deoxyuridine), EC 2.7.1.145, 2.7.1.21
   ATP + Deoxyuridine => ADP + DUMP + H+  (cytosol)
   Genes: tdk
   Rhea 28209, 28206; KEGG R02099; MetaNetX MNXR97817

72. Thymidylate synthase, EC 2.1.1.45
   DUMP + 5,10-Methylenetetrahydrofolate => 7,8-Dihydrofolate + DTMP  (cytosol)
   Genes: thyA
   Rhea 12106, 12104; KEGG R02101; MetaNetX MNXR104889

73. DTMP kinase, EC 2.7.4.13, 2.7.4.12, 2.7.4.9
   ATP + DTMP <=> ADP + DTDP  (cytosol)
   Genes: tmk
   Rhea 13520, 13518; KEGG R02094; MetaNetX MNXR97804

74. Nucleoside-diphosphate kinase (ATP:dTDP), EC 2.7.4.6
   ATP + DTDP <=> ADP + DTTP  (cytosol)
   Genes: adk or ndk
   Rhea 27682, 27684; KEGG R02093; MetaNetX MNXR101937

75. Nucleoside triphosphate pyrophosphorylase (dttp), EC 3.6.1.19, 3.6.1.9
   DTTP + H2O => DTMP + H+ + Diphosphate  (cytosol)
   Genes: mazG or nudI
   Rhea 28537, 28534; KEGG R11323; MetaNetX MNXR97809

76. 5'-nucleotidase (dTMP), EC 3.1.3.35, 3.1.3.89, 3.1.3.5
   DTMP + H2O => Phosphate + Thymidine  (cytosol)
   Genes: yfbR or surE or yjjG
   Rhea 11081, 11083; KEGG R01569; MetaNetX MNXR102035

77. Thymidine kinase (ATP:thymidine), EC 2.7.1.145, 2.7.1.21
   ATP + Thymidine => ADP + DTMP + H+  (cytosol)
   Genes: tdk
   Rhea 19130, 19132; KEGG R01567; MetaNetX MNXR104885

78. Uridylate kinase (dUMP), EC 2.7.4.13, 2.7.4.4, 2.7.4.9
   ATP + DUMP <=> ADP + DUDP  (cytosol)
   Genes: pyrH
   Rhea 30658, 30655; KEGG R02098; MetaNetX MNXR105160

79. Nucleoside-diphosphate kinase (ATP:dUDP), EC 2.7.4.6
   ATP + DUDP <=> ADP + DUTP  (cytosol)
   Genes: ndk or adk
   Rhea 28584, 28583; KEGG R02331; MetaNetX MNXR101938

80. Nucleoside triphosphate pyrophosphorylase (dctp), EC 3.6.1.9, 3.6.1.12, 3.6.1.65
   DCTP + H2O => DCMP + H+ + Diphosphate  (cytosol)
   Genes: mazG or nudI or nudG
   Rhea 22637, 22636; KEGG R01668; MetaNetX MNXR97203

81. 5'-nucleotidase (dCMP), EC 3.1.3.5, 3.1.3.89
   DCMP + H2O => Deoxycytidine + Phosphate  (cytosol)
   Genes: surE or yfbR
   Rhea 29364, 29365; KEGG R01664; MetaNetX MNXR102033

82. Deoxycytidine deaminase, EC 3.5.4.5
   Deoxycytidine + H2O + H+ => Deoxyuridine + Ammonium  (cytosol)
   Genes: cdd
   Rhea 13436, 13434; KEGG R02485; MetaNetX MNXR97207

83. Ribonucleoside-diphosphate reductase (CDP) (glutaredoxin)
   CDP + Glutaredoxin (reduced) => DCDP + Glutaredoxin (oxidized) + H2O  (cytosol)
   Genes: (grxA and (nrdE and nrdF)) or (grxC and (nrdE and nrdF)) or (grxD and (nrdE and nrdF)) or (grxB and (nrdE and nrdF))
   MetaNetX MNXR104065

84. Nucleoside triphosphate pyrophosphorylase (ctp), EC 3.6.1.8, 3.6.1.9, 3.6.1.65
   CTP + H2O => CMP + H+ + Diphosphate  (cytosol)
   Genes: nudG or mazG
   Rhea 27765, 27763; KEGG R00515; MetaNetX MNXR102053

85. Ribonucleoside-triphosphate reductase (CTP) (flavodoxin)
   CTP + 2 Flavodoxin reduced + 2 H+ => DCTP + 2 Flavodoxin semi oxidized + H2O  (cytosol)
   Genes: (fldA and fpr and nrdD and nrdG) or (fldB and fpr and nrdD and nrdG) or (fldA and nrdD) or (fldB and nrdD)
   MetaNetX MNXR104078

86. ADPribose diphosphatase, EC 3.6.1.13
   ADPribose + H2O => AMP + 2 H+ + Alpha-D-Ribose 5-phosphate  (cytosol)
   Genes: nudE or nudF
   MetaNetX MNXR95480

87. Gp4G hydrolase
   P1,P4-Bis(5'-guanosyl) tetraphosphate + H2O => 2 GDP + 2 H+  (cytosol)
   Genes: apaH
   Rhea 30204, 30205; MetaNetX MNXR100398

88. Nucleoside-diphosphate kinase (ATP:GDP), EC 2.7.4.6
   ATP + GDP <=> ADP + GTP  (cytosol)
   Genes: adk or ndk
   Rhea 27689, 27686; KEGG R00330; MetaNetX MNXR96119

89. Nucleoside-diphosphate kinase (ATP:UDP), EC 2.7.4.6
   ATP + UDP <=> ADP + UTP  (cytosol)
   Genes: adk or ndk
   Rhea 25101, 25098; KEGG R00156; MetaNetX MNXR101935

90. Nucleoside triphosphate pyrophosphorylase (utp), EC 3.6.1.8, 3.6.1.9
   H2O + UTP => H+ + Diphosphate + UMP  (cytosol)
   Genes: mazG
   Rhea 29397, 29398; KEGG R00662; MetaNetX MNXR102055

91. Ribonucleoside-triphosphate reductase (UTP) (flavodoxin)
   2 Flavodoxin reduced + 2 H+ + UTP => DUTP + 2 Flavodoxin semi oxidized + H2O  (cytosol)
   Genes: (fldA and fpr and nrdD and nrdG) or (fldB and fpr and nrdD and nrdG) or (fldA and nrdD) or (fldB and nrdD)
   MetaNetX MNXR104081

92. 5'-nucleotidase (AMP), EC 3.1.3.5
   AMP + H2O => Adenosine + Phosphate  (cytosol)
   Genes: surE
   Rhea 29376, 29378; KEGG R00183; MetaNetX MNXR102037

93. Adenosine deaminase, EC 3.5.4.4
   Adenosine + H2O + H+ => Inosine + Ammonium  (cytosol)
   Genes: add
   Rhea 24411, 24408; KEGG R01560; MetaNetX MNXR95432

94. Adenosine kinase, EC 2.7.1.74, 2.7.1.20
   Adenosine + ATP => ADP + AMP + H+  (cytosol)
   Genes: adk
   Rhea 20827, 20824; KEGG R00185; MetaNetX MNXR95456

95. 5'-nucleotidase (AMP), EC 3.1.3.5
   AMP + H2O => Adenosine + Phosphate  (periplasm)
   Genes: ushA or aphA
   Rhea 29376, 29378; KEGG R00183; MetaNetX MNXR102037

96. 5'-nucleotidase (dGMP), EC 3.1.3.5, 3.1.3.89
   DGMP + H2O => Deoxyguanosine + Phosphate  (periplasm)
   Genes: ushA or aphA
   Rhea 29382, 29380; KEGG R01968; MetaNetX MNXR102038

97. 5'-nucleotidase (GMP), EC 3.1.3.5
   GMP + H2O => Guanosine + Phosphate  (periplasm)
   Genes: ushA or aphA
   Rhea 27715, 27716; KEGG R01227; MetaNetX MNXR100381

98. Nucleoside-triphosphatase (GTP), EC 3.6.1.5, 3.6.5.5, 3.6.1.15, 3.6.5.3, 3.6.5.1, 3.6.5.2, 3.6.5.6, 3.6.5.4
   GTP + H2O => GDP + H+ + Phosphate  (cytosol)
   Genes: rsgA
   Rhea 19669, 19671; KEGG R00335; MetaNetX MNXR102043

99. Nucleoside-triphosphatase (GTP) (periplasm), EC 3.6.1.5, 3.6.5.5, 3.6.1.15, 3.6.5.3, 3.6.5.1, 3.6.5.2, 3.6.5.6, 3.6.5.4
   GTP + H2O => GDP + H+ + Phosphate  (periplasm)
   Genes: appA
   Rhea 19669, 19671; KEGG R00335; MetaNetX MNXR102043

100. Nicotinate-nucleotide adenylyltransferase, EC 2.7.7.18, 2.7.7.1
   ATP + H+ + Nicotinate D-ribonucleotide <=> Deamino-NAD+ + Diphosphate  (cytosol)
   Genes: nadD
   Rhea 22863, 22861; KEGG R03005; MetaNetX MNXR101978

101. Nucleoside triphosphate pyrophosphorylase (gtp), EC 3.6.1.8, 3.6.1.-, 3.6.1.9
   GTP + H2O => GMP + H+ + Diphosphate  (cytosol)
   Genes: mutT or mazG
   Rhea 29391, 29392; KEGG R00426; MetaNetX MNXR102052

102. Nucleoside triphosphate pyrophosphorylase (atp), EC 3.6.1.8, 3.6.1.9
   ATP + H2O => AMP + H+ + Diphosphate  (cytosol)
   Genes: mazG
   Rhea 14248, 14247; KEGG R00087; MetaNetX MNXR102054

103. Nucleoside triphosphate tripolyhydrolase
   GTP + H2O => Guanosine + Inorganic triphosphate  (cytosol)
   Genes: dgt
   Rhea 30562, 30559; MetaNetX MNXR102058

104. 5'-nucleotidase (XMP), EC 3.1.3.5
   H2O + Xanthosine 5'-phosphate => Phosphate + Xanthosine  (periplasm)
   Genes: ushA or aphA
   Rhea 28532, 28530; KEGG R02719; MetaNetX MNXR102029

105. 5'-nucleotidase (IMP), EC 3.1.3.5, 3.1.3.99
   H2O + IMP => Inosine + Phosphate  (periplasm)
   Genes: ushA or aphA
   Rhea 27721, 27718; KEGG R01126; MetaNetX MNXR102030

106. 5'-nucleotidase (dIMP) (periplasm)
   DIMP C10H12N4O7P + H2O => Deoxyinosine + Phosphate  (periplasm)
   Genes: ushA or aphA
   Rhea 29386, 29384; MetaNetX MNXR102031

107. 5'-nucleotidase (dUMP), EC 3.1.3.5, 3.1.3.89
   DUMP + H2O => Deoxyuridine + Phosphate  (periplasm)
   Genes: ushA or aphA
   Rhea 29358, 29355; KEGG R02102; MetaNetX MNXR102028

108. 5'-nucleotidase (UMP), EC 3.1.3.5
   H2O + UMP => Phosphate + Uridine  (periplasm)
   Genes: ushA or aphA
   Rhea 29362, 29360; KEGG R00963; MetaNetX MNXR102032

109. 5'-nucleotidase (dCMP), EC 3.1.3.5, 3.1.3.89
   DCMP + H2O => Deoxycytidine + Phosphate  (periplasm)
   Genes: ushA or aphA
   Rhea 29364, 29365; KEGG R01664; MetaNetX MNXR102033

110. 5'-nucleotidase (CMP), EC 3.1.3.5, 3.1.3.91
   CMP + H2O => Cytidine + Phosphate  (cytosol)
   Genes: surE
   Rhea 29370, 29368; KEGG R00511; MetaNetX MNXR102034

111. Cytidine deaminase, EC 3.5.4.5
   Cytidine + H2O + H+ => Ammonium + Uridine  (cytosol)
   Genes: cdd
   Rhea 16069, 16070; KEGG R01878; MetaNetX MNXR97039

112. Cytidine kinase (GTP), EC 2.7.1.48, 2.7.1.213
   Cytidine + GTP => CMP + GDP + H+  (cytosol)
   Genes: udk
   Rhea 28165, 28164; KEGG R00517; MetaNetX MNXR97042

113. 5'-nucleotidase (CMP), EC 3.1.3.5, 3.1.3.91
   CMP + H2O => Cytidine + Phosphate  (periplasm)
   Genes: ushA or aphA
   Rhea 29370, 29368; KEGG R00511; MetaNetX MNXR102034

114. 5'-nucleotidase (dTMP), EC 3.1.3.35, 3.1.3.89, 3.1.3.5
   DTMP + H2O => Phosphate + Thymidine  (periplasm)
   Genes: ushA or aphA
   Rhea 11081, 11083; KEGG R01569; MetaNetX MNXR102035

115. 5'-nucleotidase (dAMP), EC 3.1.3.5, 3.1.3.89
   DAMP + H2O => Deoxyadenosine + Phosphate  (periplasm)
   Genes: ushA or aphA
   Rhea 29371, 29374; KEGG R02088; MetaNetX MNXR102036

116. GTP amine hydrolysis (spontaneous)
   GTP + H2O + H+ => Ammonium + XTP  (cytosol)
   Genes: none (spontaneous)
   MetaNetX MNXR100459

117. Nucleoside-triphosphatase (XTP), EC 3.6.1
   H2O + XTP => H+ + Phosphate + XDP  (cytosol)
   Genes: yjjX
   Rhea 28406, 28409; MetaNetX MNXR102041

118. Nucleoside triphosphate pyrophosphorylase (xtp), EC 3.6.1.66, 3.6.1.-
   H2O + XTP => H+ + Diphosphate + Xanthosine 5'-phosphate  (cytosol)
   Genes: rdgB
   Rhea 28613, 28610; KEGG R02720; MetaNetX MNXR102051

119. Ribonucleoside-diphosphate reductase (GDP), EC 1.17.4.1
   GDP + Reduced thioredoxin => DGDP + H2O + Oxidized thioredoxin  (cytosol)
   Genes: ((nrdA and nrdB) and trxA) or ((nrdA and nrdB) and trxC)
   KEGG R02019; MetaNetX MNXR104062

120. Deoxyguanylate kinase (dGMP:ATP), EC 2.7.4.13, 2.7.4.12, 2.7.4.8
   ATP + DGMP <=> ADP + DGDP  (cytosol)
   Genes: gmk
   Rhea 12697, 12699; KEGG R02090; MetaNetX MNXR97320

121. Nucleoside-diphosphate kinase (ATP:dGDP), EC 2.7.4.6
   ATP + DGDP <=> ADP + DGTP  (cytosol)
   Genes: adk or ndk
   Rhea 27692, 27690; KEGG R01857; MetaNetX MNXR96118

122. Nucleoside triphosphate pyrophosphorylase (dgtp), EC 3.6.1.-, 3.6.1.19, 3.6.1.9
   DGTP + H2O => DGMP + H+ + Diphosphate  (cytosol)
   Genes: mutT or mazG
   Rhea 28364, 28363; KEGG R01855; MetaNetX MNXR102049

123. 5'-nucleotidase (dGMP), EC 3.1.3.5, 3.1.3.89
   DGMP + H2O => Deoxyguanosine + Phosphate  (cytosol)
   Genes: yfbR or surE
   Rhea 29382, 29380; KEGG R01968; MetaNetX MNXR102038

124. Nucleoside triphosphate tripolyhydrolase, EC 3.1.5.1
   DGTP + H2O => Deoxyguanosine + Inorganic triphosphate  (cytosol)
   Genes: dgt
   Rhea 15196, 15195; KEGG R01856; MetaNetX MNXR102057

125. Ribonucleoside-diphosphate reductase (GDP) (glutaredoxin)
   GDP + Glutaredoxin (reduced) => DGDP + Glutaredoxin (oxidized) + H2O  (cytosol)
   Genes: (grxA and (nrdE and nrdF)) or (grxC and (nrdE and nrdF)) or (grxB and (nrdE and nrdF)) or (grxD and (nrdE and nrdF))
   MetaNetX MNXR104063

126. Ribonucleoside-diphosphate reductase (UDP), EC 1.17.4.1
   Reduced thioredoxin + UDP => DUDP + H2O + Oxidized thioredoxin  (cytosol)
   Genes: ((nrdA and nrdB) and trxA) or ((nrdA and nrdB) and trxC)
   KEGG R02018; MetaNetX MNXR104066

127. Ribonucleoside-diphosphate reductase (UDP) (glutaredoxin)
   Glutaredoxin (reduced) + UDP => DUDP + Glutaredoxin (oxidized) + H2O  (cytosol)
   Genes: (grxA and (nrdE and nrdF)) or (grxB and (nrdE and nrdF)) or (grxC and (nrdE and nrdF)) or (grxD and (nrdE and nrdF))
   MetaNetX MNXR104067

128. Ribonucleoside-triphosphate reductase (ATP) (flavodoxin)
   ATP + 2 Flavodoxin reduced + 2 H+ => DATP + 2 Flavodoxin semi oxidized + H2O  (cytosol)
   Genes: (fldA and fpr and nrdD and nrdG) or (fldB and fpr and nrdD and nrdG) or (fldA and nrdD) or (fldB and nrdD)
   MetaNetX MNXR104072

129. DATP amine hydrolysis (spontaneous)
   DATP + H2O + H+ => DITP(4-) + Ammonium  (cytosol)
   Genes: none (spontaneous)
   MetaNetX MNXR97174

130. Nucleoside-triphosphatase (dITP)
   DITP(4-) + H2O => DIDP; 2'-deoxyinosine-5'-diphosphate(3-) + H+ + Phosphate  (cytosol)
   Genes: yjjX
   Rhea 30862, 30860; MetaNetX MNXR102040

131. Nucleoside triphosphate pyrophosphorylase (ditp), EC 3.6.1.66, 3.6.1.-
   DITP(4-) + H2O => DIMP C10H12N4O7P + H+ + Diphosphate  (cytosol)
   Genes: rdgB
   Rhea 28343, 28342; KEGG R03531; MetaNetX MNXR102050

132. 5'-nucleotidase (dIMP)
   DIMP C10H12N4O7P + H2O => Deoxyinosine + Phosphate  (cytosol)
   Genes: yfbR or surE
   Rhea 29386, 29384; MetaNetX MNXR102031

133. Nucleoside-diphosphate kinase (ATP:dADP), EC 2.7.4.6
   ATP + DADP <=> ADP + DATP  (cytosol)
   Genes: adk or ndk
   Rhea 27675, 27674; KEGG R01137; MetaNetX MNXR101940

134. Nucleoside triphosphate pyrophosphorylase (datp), EC 3.6.1.19, 3.6.1.9
   DATP + H2O => DAMP + H+ + Diphosphate  (cytosol)
   Genes: mazG or nudB
   Rhea 28336, 28337; MetaNetX MNXR97173

135. Deoxyadenylate kinase, EC 2.7.4.11, 2.7.4.13, 2.7.4.3
   ATP + DAMP <=> ADP + DADP  (cytosol)
   Genes: adk
   Rhea 23100, 23103; KEGG R01547; MetaNetX MNXR96117

136. 5'-nucleotidase (dAMP), EC 3.1.3.5, 3.1.3.89
   DAMP + H2O => Deoxyadenosine + Phosphate  (cytosol)
   Genes: yfbR or surE
   Rhea 29371, 29374; KEGG R02088; MetaNetX MNXR102036

137. Deoxyadenosine deaminase, EC 3.5.4.4
   Deoxyadenosine + H2O + H+ => Deoxyinosine + Ammonium  (cytosol)
   Genes: add
   Rhea 28193, 28190; KEGG R02556; MetaNetX MNXR97076

138. Ribonucleoside-triphosphate reductase (GTP) (flavodoxin)
   2 Flavodoxin reduced + GTP + 2 H+ => DGTP + 2 Flavodoxin semi oxidized + H2O  (cytosol)
   Genes: (fldA and fpr and nrdD and nrdG) or (fldB and fpr and nrdD and nrdG) or (fldA and nrdD) or (fldB and nrdD)
   MetaNetX MNXR104075

139. Ribonucleoside-diphosphate reductase (ADP), EC 1.17.4.1
   ADP + Reduced thioredoxin => DADP + H2O + Oxidized thioredoxin  (cytosol)
   Genes: ((nrdA and nrdB) and trxC) or ((nrdA and nrdB) and trxA)
   KEGG R02017; MetaNetX MNXR104060

140. Ribonucleoside-diphosphate reductase (ADP) (glutaredoxin)
   ADP + Glutaredoxin (reduced) => DADP + Glutaredoxin (oxidized) + H2O  (cytosol)
   Genes: (grxB and (nrdE and nrdF)) or (grxC and (nrdE and nrdF)) or (grxD and (nrdE and nrdF)) or (grxA and (nrdE and nrdF))
   MetaNetX MNXR104061

Subsystem: Nucleotide Salvage Pathway